Organism: Chromohalobacter salexigens DSM 3043
Source: RegPrecise 3
Regulator type: Transcription factor
Size: 1 genes in 1 operons
Method: comparative genomics reconstruction; positions are relative to the first gene's start codon

Regulated operons:
- PF07690. Site: TCTGTAAT-(1)-AGTACAAT-(6)-ATTGTACT at -231 (score 9.6). Genes: PF07690 (Csal_1089): putative transporter, major facilitator transporter family.

Regulon: PdxQ3 regulon
Biological process: Metabolite transport; Pyridoxine/pyridoxal homeostasis
Regulator family: GntR/MocR
Regulator locus tag: Csal_1090
Regulog: PdxQ3 - Oceanospirillales/Alteromonadales
